rufoschweinitzin biosynthetic gene cluster from Xylaria schweinitzii (MIBiG BGC0002257)

Organism: Xylaria schweinitzii (NCBI taxon 364010)
Biosynthetic class: PKS
Locus: MN628571.1, positions 1-21661. Evidence linking the locus to the compound: Heterologous expression
Annotation: completeness unknown, quality questionable.

Compounds
rufoschweinitzin: SMILES COC1=CC2=C(C(OC)=C1)C(O)=C(C(C)=O)C(C)=C2C1=C(C)C(C(C)=O)=C(O)C2=C1C=C(OC)C=C2OC; database ids npatlas:NPA031978, pubchem:156582706

Genes, in cluster order
shwC (QLM00038.1; 497 aa, - strand): cytochrome P450. predicted role: biosynthetic, additional; domains p450
shwM2 (QLM00039.1; 423 aa, - strand): O-methyltransferase. predicted role: biosynthetic, additional
shwM1 (QLM00040.1; 367 aa, + strand): O-methyltransferase. predicted role: biosynthetic, additional
shwD (QLM00041.1; 186 aa, - strand): hypothetical protein
shwE (QLM00042.1; 136 aa, - strand): EthD superfamily protein
shwB (QLM00043.1; 311 aa, - strand): metallo-beta-lactamase. predicted role: biosynthetic, additional
shwP (QLM00044.1; 1794 aa, + strand): polyketide synthase. predicted role: biosynthetic; domain order SAT - PKS_KS(Iterative-KS) - PKS_AT - PT - ACP

References: PMID 32159919